# RPL28
Organism: Homo sapiens
Identifier: P46779
Protein name: Large ribosomal subunit protein eL28

Regulation collected from pathway and interaction resources:
- Signalling regulators without a cited paper, each activates RPL28: EIF5B, EIF6 [Wang]
- Binding partners, no direction known: CCNDBP1 [HuRI, IntAct; PMID 21516116, 25416956, 32296183]; MAGEB2 [HINT, SPIKE; PMID 17353931, 33961781, 17145710]; RPL11 [HINT, Wang; PMID 33961781, 35271311]; RPL18 [HINT, Wang; PMID 23636399, 25901680, 25957688, 27665925, 29143818, 31080011, 31160784, 32268098, 32601485, 32669547, 32680882, 32687489, 33009412, 33479117, 33961781, 35674491, 36259929, 36302773, 36909531, 37020024, 37410842, 37491604, 37992713, 38227611, 38383785, 38383789]; RPL4 [HINT, IntAct, Wang; PMID 23636399, 25901680, 25957688, 27665925, 29143818, 31080011, 31160784, 32268098, 32601485, 32669547, 32680882, 32687489, 33009412, 33479117, 33961781, 35674491, 36259929, 36302773, 36909531, 37020024, 37410842, 37491604, 37992713, 38227611, 38383785, 38383789, 30021884]; RPL5 [HINT, Wang; PMID 33961781, 35271311]; RPL6 [HINT, Wang; PMID 23636399, 25901680, 25957688, 27665925, 29143818, 31080011, 31160784, 32268098, 32601485, 32669547, 32680882, 32687489, 33009412, 33479117, 35674491, 36259929, 36302773, 36909531, 37020024, 37410842, 37491604, 37992713, 38227611, 38383785, 38383789]; SMAD4 [HPRD, SPIKE; PMID 15231748, 16189514]; STAU1 [HPRD, InnateDB; PMID 15121898, 16049941]; TMEM230 [HPRD, SPIKE; PMID 16169070]; UBB [InnateDB, Wang; PMID 24816145]

Intercellular roles and location: ecm, intracellular